Kinetic measurements of one enzymatic reaction (part 1 of 3)
Arabidopsis thaliana: Phosphoric monoester hydrolases (EC 3.1.3), PTEN2A (Q9LT75). Source: A novel class of PTEN protein in Arabidopsis displays unusual phosphoinositide phosphatase activity and efficiently binds phosphatidic acid (PMID 21864294).
  - H2O + 4-Nitrophenyl phosphate => p-Nitrophenol + Phosphate; recombinant; 30 °C; concentration(4-Nitrophenyl phosphate) 0 to 0.015 M, Km(4-Nitrophenyl phosphate) 0.0085 ± 0.0023 M, Vmax 3.433e-06 ± 3.333e-07 mol s^-1 g^-1
Arabidopsis thaliana: protein-tyrosine-phosphatase (EC 3.1.3.48), CDC25 (Q8GY31). Source: Characterization of the Arabidopsis thaliana Arath;CDC25 dual-specificity tyrosine phosphatase (PMID 15336525).
  - 4-Nitrophenyl phosphate + H2O => Phosphate + p-Nitrophenol; rate law Michaelis-Menten; recombinant; pH 7.5, 30 °C; Km(4-Nitrophenyl phosphate) 0.05 M, concentration(4-Nitrophenyl phosphate) 0.002 to 0.1 M, kcat 0.15 s^-1, concentration(unknown compound) 0.005 to 0.02 mg/ml
Bacillus subtilis: protein-tyrosine-phosphatase (EC 3.1.3.48), ywqE (P96717). Source: In vitro characterization of the Bacillus subtilis protein tyrosine phosphatase YwqE (PMID 15866923).
  - H2O + 4-Nitrophenyl phosphate => Phosphate + p-Nitrophenol; inhibited by Vanadate; rate law Competitive inhibition; recombinant; pH 8, 30 °C; concentration(4-Nitrophenyl phosphate) 0.003 M, Ki(Vanadate) 1.4e-05 ± 3e-06 M, concentration(Vanadate) 0 to 0.005 M
  - 4-Nitrophenyl phosphate + H2O => Phosphate + p-Nitrophenol; rate law Michaelis-Menten; recombinant; pH 8, 30 °C; Km(4-Nitrophenyl phosphate) 0.000345 ± 4.3e-05 M, kcat 0.022 ± 0.001 s^-1
  - 4-Nitrophenyl phosphate + H2O => Phosphate + p-Nitrophenol; activated by Mn2+; rate law Michaelis-Menten; recombinant; pH 8, 30 °C; concentration(Mn2+) 0 to 0.008 M, concentration(4-Nitrophenyl phosphate) 0.003 M, Km(Mn2+) 0.000274 ± 2e-05 M
Bacteroides thetaiotaomicron:
  - H2O + 4-Nitrophenyl phosphate => p-Nitrophenol + Phosphate; rate law Michaelis-Menten; recombinant; pH 7, 37 °C; kcat 0.083 ± 0.002 s^-1, Km(4-Nitrophenyl phosphate) 0.00077 ± 5e-05 M
Bombyx mori: Phosphoric monoester hydrolases (EC 3.1.3), EPP (Q7YTB0). Source: Purification, kinetic characterization, and molecular cloning of a novel enzyme ecdysteroid-phosphate phosphatase (PMID 12721294).
  - 4-Nitrophenyl phosphate + H2O => p-Nitrophenol + Phosphate; rate law Michaelis-Menten; pH 4, 37 °C; Vmax 0.003 mol s^-1 g^-1, Km(4-Nitrophenyl phosphate) 0.01315 M, concentration(4-Nitrophenyl phosphate) 4e-07 to 0.0002048 M, kcat/Km(4-Nitrophenyl phosphate) 1.03e+04 M^-1 s^-1, kcat 135 s^-1
  - 4-Nitrophenyl phosphate + H2O => Phosphate + p-Nitrophenol; rate law Michaelis-Menten; recombinant; pH 4, 37 °C; Vmax 0.002002 mol s^-1 g^-1, concentration(4-Nitrophenyl phosphate) 4e-07 to 0.0002048 M, Km(4-Nitrophenyl phosphate) 0.01061 M, kcat 90.1 s^-1
Bos taurus: alkaline phosphatase (EC 3.1.3.1), ALPI (P19111).
  - H2O + 4-Nitrophenyl phosphate => Phosphate + p-Nitrophenol; tissue intestine; pH 9.8, 37 °C; concentration(unknown compound) 1.667e-07 katal l^-1, Vmax 3.4e-07 M s^-1, Km(4-Nitrophenyl phosphate) 0.00069 M, concentration(4-Nitrophenyl phosphate) 0.002 to 0.015 M
  - H2O + 4-Nitrophenyl phosphate => Phosphate + p-Nitrophenol; tissue intestine; pH 9.8, 37 °C; concentration(4-Nitrophenyl phosphate) 0.002 to 0.015 M, Vmax 3.733e-07 M s^-1, Km(4-Nitrophenyl phosphate) 0.00273 M, concentration(unknown compound) 1.667e-07 katal l^-1
  - 4-Nitrophenyl phosphate + H2O => p-Nitrophenol + Phosphate; tissue intestine; pH 9.8, 37 °C; Vmax 2.733e-07 M s^-1, Km(4-Nitrophenyl phosphate) 0.0044 M, concentration(4-Nitrophenyl phosphate) 0.002 to 0.015 M, concentration(unknown compound) 1.667e-07 katal l^-1
  - 4-Nitrophenyl phosphate + H2O => Phosphate + p-Nitrophenol; tissue intestine; pH 9.8, 37 °C; Vmax 3.583e-07 M s^-1, concentration(4-Nitrophenyl phosphate) 0.002 to 0.015 M, concentration(unknown compound) 1.667e-07 katal l^-1, Km(4-Nitrophenyl phosphate) 0.00343 M
  - 4-Nitrophenyl phosphate + H2O => p-Nitrophenol + Phosphate; tissue intestine; pH 9.8, 37 °C; Vmax 1.95e-07 M s^-1, concentration(unknown compound) 1.667e-07 katal l^-1, concentration(4-Nitrophenyl phosphate) 0.002 to 0.015 M, Km(4-Nitrophenyl phosphate) 0.00137 M
  - 4-Nitrophenyl phosphate + H2O => Phosphate + p-Nitrophenol; tissue intestine; pH 9.8, 37 °C; Vmax 4.75e-07 M s^-1, concentration(unknown compound) 1.667e-07 katal l^-1, Km(4-Nitrophenyl phosphate) 0.00442 M, concentration(4-Nitrophenyl phosphate) 0.002 to 0.015 M
  - 4-Nitrophenyl phosphate + H2O => p-Nitrophenol + Phosphate; tissue intestine; pH 9.8, 37 °C; Vmax 4.9e-07 M s^-1, concentration(4-Nitrophenyl phosphate) 0.002 to 0.015 M, Km(4-Nitrophenyl phosphate) 0.00191 M, concentration(unknown compound) 1.667e-07 katal l^-1
  - H2O + 4-Nitrophenyl phosphate => p-Nitrophenol + Phosphate; tissue intestine; pH 9.8, 37 °C; concentration(unknown compound) 1.667e-07 katal l^-1, concentration(4-Nitrophenyl phosphate) 0.002 to 0.015 M, Km(4-Nitrophenyl phosphate) 0.00252 M, Vmax 3.917e-07 M s^-1
  - 4-Nitrophenyl phosphate + H2O => p-Nitrophenol + Phosphate; tissue intestine; pH 9.8, 37 °C; Vmax 3.733e-07 M s^-1, concentration(unknown compound) 1.667e-07 katal l^-1, concentration(4-Nitrophenyl phosphate) 0.002 to 0.015 M, Km(4-Nitrophenyl phosphate) 0.00687 M
  - 4-Nitrophenyl phosphate + H2O => p-Nitrophenol + Phosphate; tissue intestine; pH 9.8, 37 °C; concentration(unknown compound) 1.667e-07 katal l^-1, concentration(4-Nitrophenyl phosphate) 0.002 to 0.015 M, Km(4-Nitrophenyl phosphate) 0.00254 M, Vmax 3.05e-07 M s^-1
  - H2O + 4-Nitrophenyl phosphate => p-Nitrophenol + Phosphate; tissue intestine; pH 9.8, 37 °C; concentration(unknown compound) 1.667e-07 katal l^-1, concentration(4-Nitrophenyl phosphate) 0.002 to 0.015 M, Km(4-Nitrophenyl phosphate) 0.00732 M, Vmax 3.283e-07 M s^-1
Bos taurus: inositol-phosphate phosphatase (EC 3.1.3.25), IMPA1 (P20456). Source: Purification and properties of myo-inositol-1-phosphatase from bovine brain (PMID 2845918).
  - 4-Nitrophenyl phosphate + H2O => p-Nitrophenol + Phosphate; tissue brain; cofactor Mg2+; rate law Michaelis-Menten; pH 8, 37 °C; Km(4-Nitrophenyl phosphate) 0.005 M, concentration(Mg2+) 0.002 M
  - 4-Nitrophenyl phosphate + H2O => Phosphate + p-Nitrophenol; tissue brain; inhibited by Li+; cofactor Mg2+; rate law Uncompetitive inhibition; pH 8, 37 °C; Ki(Li+) 0.00278 ± 0.00018 M, concentration(Mg2+) 0.002 M
Bos taurus: protein-tyrosine-phosphatase (EC 3.1.3.48).
  - H2O + 4-Nitrophenyl phosphate => Phosphate + p-Nitrophenol; rate law Michaelis-Menten; recombinant; pH 7, 37 °C; concentration(4-Nitrophenyl phosphate) 0.00025 to 0.025 M, Km(4-Nitrophenyl phosphate) 0.00245 M, Vmax 0.001017 katal g^-1
  - H2O + 4-Nitrophenyl phosphate => p-Nitrophenol + Phosphate; rate law Michaelis-Menten; recombinant; pH 5.5, 37 °C; kcat/Km(4-Nitrophenyl phosphate) 2.14e+05 M^-1 s^-1, Km(4-Nitrophenyl phosphate) 7e-05 ± 1e-05 M, kcat 15 ± 0.5 s^-1
  - 4-Nitrophenyl phosphate + H2O => p-Nitrophenol + Phosphate; rate law Michaelis-Menten; recombinant; pH 5.5, 37 °C; kcat 29.2 ± 1.1 s^-1, Km(4-Nitrophenyl phosphate) 0.00019 ± 1e-05 M, kcat/Km(4-Nitrophenyl phosphate) 1.54e+05 M^-1 s^-1
Bos taurus: protein-tyrosine-phosphatase (EC 3.1.3.48), ACP1 (P11064). Source: Kinetic and Site-directed Mutagenesis Studies of the Cysteine Residues of Bovine Low Molecular Weight Phosphotyrosyl Protein Phosphatase (PMID 8132604).
  - 4-Nitrophenyl phosphate + H2O => Phosphate + p-Nitrophenol; rate law Michaelis-Menten; recombinant; pH 5, 37 °C; Vmax 0.001483 katal g^-1, concentration(4-Nitrophenyl phosphate) 3.1e-05 to 0.0031 M, Km(4-Nitrophenyl phosphate) 0.00031 M
  - 4-Nitrophenyl phosphate + H2O => p-Nitrophenol + Phosphate; concentration(4-Nitrophenyl phosphate) 5e-05 to 0.005 M, Vmax 0.00055 katal g^-1, Km(4-Nitrophenyl phosphate) 0.00049 M
  - 4-Nitrophenyl phosphate + H2O => Phosphate + p-Nitrophenol; concentration(4-Nitrophenyl phosphate) 2.8e-05 to 0.0028 M, Vmax 0.001433 katal g^-1, Km(4-Nitrophenyl phosphate) 0.00028 M
  - 4-Nitrophenyl phosphate + H2O => Phosphate + p-Nitrophenol; Vmax 0.0015 katal g^-1, Km(4-Nitrophenyl phosphate) 0.00036 M, concentration(4-Nitrophenyl phosphate) 3.6e-05 to 0.0036 M
  - 4-Nitrophenyl phosphate + H2O => p-Nitrophenol + Phosphate; concentration(4-Nitrophenyl phosphate) 0.00134 to 0.134 M, Vmax 6.667e-05 katal g^-1, Km(4-Nitrophenyl phosphate) 0.0134 M
Escherichia coli: Phosphoric monoester hydrolases (EC 3.1.3), cca (P06961). Source: The HD domain of the Escherichia coli tRNA nucleotidyltransferase has 2',3'-cyclic phosphodiesterase, 2'-nucleotidase, and phosphatase activities (PMID 15210699).
  - H2O + 4-Nitrophenyl phosphate => Phosphate + p-Nitrophenol; activated by Ni2+; concentration(4-Nitrophenyl phosphate) 0.008 M, concentration(Ni2+) 0 to 0.0002 M, Kd(Ni2+) 6e-06 ± 7e-07 M
  - 4-Nitrophenyl phosphate + H2O => p-Nitrophenol + Phosphate; activated by Ni2+; rate law Michaelis-Menten; recombinant; pH 7.5, 37 °C; Km(4-Nitrophenyl phosphate) 0.0062 ± 0.00046 M, concentration(4-Nitrophenyl phosphate) 0 to 0.025 M, kcat 10.3 ± 0.28 s^-1, concentration(Ni2+) 5e-05 M, Vmax 0.0002067 ± 5.667e-06 mol s^-1 g^-1, kcat/Km(4-Nitrophenyl phosphate) 1660 M^-1 s^-1
Escherichia coli: alkaline phosphatase (EC 3.1.3.1).
  - H2O + 4-Nitrophenyl phosphate => p-Nitrophenol + Phosphate; rate law Competitive product inhibition; recombinant; Ki(Phosphate) 5.6e-06 ± 1.1e-06 M
  - H2O + 4-Nitrophenyl phosphate => p-Nitrophenol + Phosphate; rate law Michaelis-Menten; recombinant; kcat/Km(4-Nitrophenyl phosphate) 4.3e+05 M^-1 s^-1, kcat 7 ± 0.4 s^-1, Km(4-Nitrophenyl phosphate) 1.64e-05 ± 9e-07 M
  - H2O + 4-Nitrophenyl phosphate => Phosphate + p-Nitrophenol; rate law Michaelis-Menten; recombinant; kcat/Km(4-Nitrophenyl phosphate) 1.6e+06 M^-1 s^-1, kcat 31 ± 0.5 s^-1, Km(4-Nitrophenyl phosphate) 1.95e-05 ± 2e-07 M
Escherichia coli: alkaline phosphatase (EC 3.1.3.1), phoA (P00634). Source: Characterization of heterodimeric alkaline phosphatases from Escherichia coli: an investigation of intragenic complementation (PMID 11099386).
  - H2O + 4-Nitrophenyl phosphate => p-Nitrophenol + Phosphate; pH 8, 25 °C; kcat/Km(4-Nitrophenyl phosphate) 4.7e+06 M^-1 s^-1, Km(4-Nitrophenyl phosphate) 9.4e-06 ± 1e-07 M, kcat 44.4 ± 0.5 s^-1
  - 4-Nitrophenyl phosphate + H2O => p-Nitrophenol + Phosphate; kcat 0.39 ± 0.01 s^-1, Km(4-Nitrophenyl phosphate) 1.76e-05 ± 2e-07 M, kcat/Km(4-Nitrophenyl phosphate) 2.2e+04 M^-1 s^-1
  - 4-Nitrophenyl phosphate + H2O => Phosphate + p-Nitrophenol; kcat 65.6 ± 1 s^-1, kcat/Km(4-Nitrophenyl phosphate) 9.5e+05 M^-1 s^-1, Km(4-Nitrophenyl phosphate) 6.91e-05 ± 9e-07 M
  - 4-Nitrophenyl phosphate + H2O => p-Nitrophenol + Phosphate; Km(4-Nitrophenyl phosphate) 2.21e-05 ± 3e-07 M, kcat/Km(4-Nitrophenyl phosphate) 720 M^-1 s^-1, kcat 0.016 ± 0.002 s^-1
  - H2O + 4-Nitrophenyl phosphate => p-Nitrophenol + Phosphate; kcat 0.042 ± 0.004 s^-1, kcat/Km(4-Nitrophenyl phosphate) 4400 M^-1 s^-1, Km(4-Nitrophenyl phosphate) 9.5e-06 ± 2e-07 M
  - H2O + 4-Nitrophenyl phosphate => p-Nitrophenol + Phosphate; kcat 0.067 ± 0.001 s^-1, Km(4-Nitrophenyl phosphate) 7.3e-06 ± 2e-07 M, kcat/Km(4-Nitrophenyl phosphate) 9200 M^-1 s^-1
  - H2O + 4-Nitrophenyl phosphate => Phosphate + p-Nitrophenol; Km(4-Nitrophenyl phosphate) 3.5e-06 ± 4e-07 M, kcat/Km(4-Nitrophenyl phosphate) 1.1e+06 M^-1 s^-1, kcat 3.8 ± 0.1 s^-1
  - 4-Nitrophenyl phosphate + H2O => Phosphate + p-Nitrophenol; kcat 0.052 ± 0.008 s^-1, Km(4-Nitrophenyl phosphate) 5e-06 ± 1e-07 M, kcat/Km(4-Nitrophenyl phosphate) 1e+04 M^-1 s^-1
  - H2O + 4-Nitrophenyl phosphate => Phosphate + p-Nitrophenol; pH 8, 25 °C; Km(4-Nitrophenyl phosphate) 2.11e-05 ± 3e-07 M, kcat 80.5 ± 1.5 s^-1, kcat/Km(4-Nitrophenyl phosphate) 3.8e+06 M^-1 s^-1
  - H2O + 4-Nitrophenyl phosphate => Phosphate + p-Nitrophenol; Km(4-Nitrophenyl phosphate) 5.97e-05 ± 8e-07 M, kcat/Km(4-Nitrophenyl phosphate) 4e+04 M^-1 s^-1, kcat 2.4 ± 0.1 s^-1
  - H2O + 4-Nitrophenyl phosphate => Phosphate + p-Nitrophenol; kcat/Km(4-Nitrophenyl phosphate) 2500 M^-1 s^-1, Km(4-Nitrophenyl phosphate) 1.1e-05 ± 1e-07 M, kcat 0.027 ± 0.003 s^-1
  - 4-Nitrophenyl phosphate + H2O => Phosphate + p-Nitrophenol; Km(4-Nitrophenyl phosphate) 3.74e-05 ± 5e-07 M, kcat 0.1 ± 0.01 s^-1, kcat/Km(4-Nitrophenyl phosphate) 2700 M^-1 s^-1
  - H2O + 4-Nitrophenyl phosphate => p-Nitrophenol + Phosphate; kcat 0.059 ± 0.007 s^-1, kcat/Km(4-Nitrophenyl phosphate) 300 M^-1 s^-1, Km(4-Nitrophenyl phosphate) 0.0001983 ± 3.2e-06 M
  - H2O + 4-Nitrophenyl phosphate => Phosphate + p-Nitrophenol; Km(4-Nitrophenyl phosphate) 9.7e-06 ± 1e-07 M, kcat/Km(4-Nitrophenyl phosphate) 6e+05 M^-1 s^-1, kcat 5.8 ± 0.1 s^-1
  - H2O + 4-Nitrophenyl phosphate => p-Nitrophenol + Phosphate; kcat 0.32 ± 0.01 s^-1, Km(4-Nitrophenyl phosphate) 5.7e-05 ± 1e-06 M, kcat/Km(4-Nitrophenyl phosphate) 5600 M^-1 s^-1
  - 4-Nitrophenyl phosphate + H2O => p-Nitrophenol + Phosphate; cofactor Mg2+, Zn2+; Km(4-Nitrophenyl phosphate) 2.21e-05 ± 3e-07 M, concentration(Zn2+) 1e+05 M, concentration(Mg2+) 0.001 M, kcat 0.016 ± 0.002 s^-1
  - H2O + 4-Nitrophenyl phosphate => Phosphate + p-Nitrophenol; cofactor Mg2+; kcat 0.019 ± 0.007 s^-1, concentration(Mg2+) 0.01 M, Km(4-Nitrophenyl phosphate) 2.5e-05 ± 4e-07 M
  - H2O + 4-Nitrophenyl phosphate => Phosphate + p-Nitrophenol; cofactor Mg2+, Zn2+; concentration(Mg2+) 0.001 M, concentration(Zn2+) 1e+05 M, kcat 0.067 ± 0.001 s^-1, Km(4-Nitrophenyl phosphate) 7.3e-06 ± 2e-07 M
  - 4-Nitrophenyl phosphate + H2O => p-Nitrophenol + Phosphate; cofactor Zn2+; kcat 0.071 ± 0.002 s^-1, concentration(Zn2+) 0.0001 M, Km(4-Nitrophenyl phosphate) 9.5e-06 ± 3e-07 M
  - H2O + 4-Nitrophenyl phosphate => p-Nitrophenol + Phosphate; cofactor Mg2+, Zn2+; Km(4-Nitrophenyl phosphate) 5e-06 ± 2e-07 M, kcat 0.052 ± 0.008 s^-1, concentration(Mg2+) 0.001 M, concentration(Zn2+) 1e+05 M
  - H2O + 4-Nitrophenyl phosphate => Phosphate + p-Nitrophenol; cofactor Zn2+; kcat 0.047 ± 0.005 s^-1, concentration(Zn2+) 0.0001 M, Km(4-Nitrophenyl phosphate) 6.7e-06 ± 1e-07 M
  - 4-Nitrophenyl phosphate + H2O => p-Nitrophenol + Phosphate; cofactor Mg2+; Km(4-Nitrophenyl phosphate) 5.9e-06 ± 2e-07 M, kcat 0.051 ± 0.007 s^-1, concentration(Mg2+) 0.01 M
  - H2O + 4-Nitrophenyl phosphate => p-Nitrophenol + Phosphate; cofactor Mg2+, Zn2+; concentration(Mg2+) 0.001 M, kcat 3.8 ± 0.1 s^-1, concentration(Zn2+) 1e+05 M, Km(4-Nitrophenyl phosphate) 3.5e-06 ± 4e-07 M
  - 4-Nitrophenyl phosphate + H2O => Phosphate + p-Nitrophenol; cofactor Zn2+; kcat 3.8 ± 0.1 s^-1, Km(4-Nitrophenyl phosphate) 5.8e-06 ± 1e-07 M, concentration(Zn2+) 0.0001 M
  - H2O + 4-Nitrophenyl phosphate => p-Nitrophenol + Phosphate; cofactor Zn2+, Mg2+; concentration(Mg2+) 0.001 M, Km(4-Nitrophenyl phosphate) 1.1e-05 ± 1e-07 M, kcat 0.027 ± 0.003 s^-1, concentration(Zn2+) 1e+05 M
  - H2O + 4-Nitrophenyl phosphate => Phosphate + p-Nitrophenol; cofactor Mg2+; Km(4-Nitrophenyl phosphate) 4.83e-05 ± 1.6e-06 M, concentration(Mg2+) 0.01 M, kcat 0.05 ± 0.004 s^-1
  - H2O + 4-Nitrophenyl phosphate => Phosphate + p-Nitrophenol; cofactor Zn2+, Mg2+; Km(4-Nitrophenyl phosphate) 0.0001983 ± 3.2e-06 M, concentration(Zn2+) 1e+05 M, concentration(Mg2+) 0.001 M, kcat 0.059 ± 0.007 s^-1
  - 4-Nitrophenyl phosphate + H2O => Phosphate + p-Nitrophenol; cofactor Zn2+; concentration(Zn2+) 0.0001 M, Km(4-Nitrophenyl phosphate) 2.72e-05 ± 9e-07 M, kcat 0.068 ± 0.009 s^-1
  - H2O + 4-Nitrophenyl phosphate => p-Nitrophenol + Phosphate; cofactor Zn2+, Mg2+; kcat 0.32 ± 0.01 s^-1, concentration(Mg2+) 0.001 M, Km(4-Nitrophenyl phosphate) 5.7e-05 ± 1e-06 M, concentration(Zn2+) 1e+05 M
  - H2O + 4-Nitrophenyl phosphate => p-Nitrophenol + Phosphate; cofactor Zn2+, Mg2+; concentration(Zn2+) 1e+05 M, Km(4-Nitrophenyl phosphate) 6.73e-05 ± 1.4e-06 M, kcat 0.29 ± 0.01 s^-1, concentration(Mg2+) 0.001 M
  - 4-Nitrophenyl phosphate + H2O => p-Nitrophenol + Phosphate; cofactor Mg2+; Km(4-Nitrophenyl phosphate) 6.17e-05 ± 1.9e-06 M, concentration(Mg2+) 0.01 M, kcat 0.34 ± 0.02 s^-1
  - H2O + 4-Nitrophenyl phosphate => Phosphate + p-Nitrophenol; cofactor Mg2+, Zn2+; concentration(Mg2+) 0.001 M, concentration(Zn2+) 1e+05 M, kcat 5.8 ± 0.1 s^-1, Km(4-Nitrophenyl phosphate) 9.7e-06 ± 1e-07 M
  - H2O + 4-Nitrophenyl phosphate => p-Nitrophenol + Phosphate; cofactor Zn2+; concentration(Zn2+) 0.0001 M, Km(4-Nitrophenyl phosphate) 1.13e-05 ± 3e-07 M, kcat 5.9 ± 0.1 s^-1
  - 4-Nitrophenyl phosphate + H2O => Phosphate + p-Nitrophenol; pH 8, 25 °C; Km(4-Nitrophenyl phosphate) 9e-06 ± 3e-07 M, kcat 44 ± 0.6 s^-1
  - H2O + 4-Nitrophenyl phosphate => Phosphate + p-Nitrophenol; pH 8, 25 °C; Km(4-Nitrophenyl phosphate) 1.1e-05 ± 4e-07 M, kcat 43 ± 0.1 s^-1
  - 4-Nitrophenyl phosphate + H2O => Phosphate + p-Nitrophenol; pH 8, 25 °C; Km(4-Nitrophenyl phosphate) 2.1e-05 ± 6e-07 M, kcat 81 ± 1.2 s^-1
  - H2O + 4-Nitrophenyl phosphate => p-Nitrophenol + Phosphate; pH 8, 25 °C; Km(4-Nitrophenyl phosphate) 2.2e-05 ± 8e-07 M, kcat 80 ± 0.7 s^-1
  - 4-Nitrophenyl phosphate + H2O => Phosphate + p-Nitrophenol; pH 8, 25 °C; kcat 38 ± 0.5 s^-1, Km(4-Nitrophenyl phosphate) 9e-06 ± 4e-07 M
  - 4-Nitrophenyl phosphate + H2O => Phosphate + p-Nitrophenol; pH 8, 25 °C; kcat 37 ± 0.6 s^-1, Km(4-Nitrophenyl phosphate) 1e-05 ± 3e-07 M
  - 4-Nitrophenyl phosphate + H2O => p-Nitrophenol + Phosphate; pH 8, 25 °C; Km(4-Nitrophenyl phosphate) 1.1e-05 ± 1e-07 M, kcat 39 ± 0.4 s^-1
  - H2O + 4-Nitrophenyl phosphate => p-Nitrophenol + Phosphate; pH 8, 25 °C; Km(4-Nitrophenyl phosphate) 2.1e-05 ± 7e-07 M, kcat 71 ± 1.1 s^-1
  - H2O + 4-Nitrophenyl phosphate => Phosphate + p-Nitrophenol; pH 8, 25 °C; kcat 69 ± 0.6 s^-1, Km(4-Nitrophenyl phosphate) 2.1e-05 ± 3e-07 M
  - 4-Nitrophenyl phosphate + H2O => Phosphate + p-Nitrophenol; pH 8, 25 °C; kcat 73 ± 0.9 s^-1, Km(4-Nitrophenyl phosphate) 2.3e-05 ± 3e-07 M
  - 4-Nitrophenyl phosphate + H2O => Phosphate + p-Nitrophenol; kcat 2.4 ± 0.2 s^-1, Km(4-Nitrophenyl phosphate) 8.4e-06 ± 2e-07 M
  - 4-Nitrophenyl phosphate + H2O => Phosphate + p-Nitrophenol; Km(4-Nitrophenyl phosphate) 1.11e-05 ± 3e-07 M, kcat 1.3 ± 0.1 s^-1
  - H2O + 4-Nitrophenyl phosphate => p-Nitrophenol + Phosphate; Km(4-Nitrophenyl phosphate) 1.99e-05 ± 6e-07 M, kcat 0.12 ± 0.01 s^-1
  - 4-Nitrophenyl phosphate + H2O => p-Nitrophenol + Phosphate; Km(4-Nitrophenyl phosphate) 8.3e-06 ± 3e-07 M, kcat 0.005 ± 0.001 s^-1
  - 4-Nitrophenyl phosphate + H2O => Phosphate + p-Nitrophenol; Km(4-Nitrophenyl phosphate) 6.6e-06 ± 2e-07 M, kcat 2.1 ± 0.2 s^-1
  - 4-Nitrophenyl phosphate + H2O => Phosphate + p-Nitrophenol; kcat 2.3 ± 0.2 s^-1, Km(4-Nitrophenyl phosphate) 8.6e-06 ± 4e-07 M
  - H2O + 4-Nitrophenyl phosphate => Phosphate + p-Nitrophenol; kcat 2.6 ± 0.2 s^-1, Km(4-Nitrophenyl phosphate) 8.8e-06 ± 4e-07 M
  - 4-Nitrophenyl phosphate + H2O => p-Nitrophenol + Phosphate; Km(4-Nitrophenyl phosphate) 9.8e-06 ± 3e-07 M, kcat 1.4 ± 0.1 s^-1
  - H2O + 4-Nitrophenyl phosphate => Phosphate + p-Nitrophenol; Km(4-Nitrophenyl phosphate) 1.83e-05 ± 6e-07 M, kcat 0.35 ± 0.02 s^-1
  - H2O + 4-Nitrophenyl phosphate => Phosphate + p-Nitrophenol; Km(4-Nitrophenyl phosphate) 7.5e-06 ± 1e-07 M, kcat 0.072 ± 0.006 s^-1
  - H2O + 4-Nitrophenyl phosphate => Phosphate + p-Nitrophenol; Km(4-Nitrophenyl phosphate) 8.5e-06 ± 2e-07 M, kcat 2.1 ± 0.2 s^-1
  - H2O + 4-Nitrophenyl phosphate => Phosphate + p-Nitrophenol; Km(4-Nitrophenyl phosphate) 8.7e-06 ± 3e-07 M, kcat 2.6 ± 0.2 s^-1
  - H2O + 4-Nitrophenyl phosphate => p-Nitrophenol + Phosphate; Km(4-Nitrophenyl phosphate) 2.06e-05 ± 4e-07 M, kcat 5.4 ± 0.3 s^-1
  - H2O + 4-Nitrophenyl phosphate => p-Nitrophenol + Phosphate; kcat 3.3 ± 0.3 s^-1, Km(4-Nitrophenyl phosphate) 2.41e-05 ± 6e-07 M
  - 4-Nitrophenyl phosphate + H2O => p-Nitrophenol + Phosphate; Km(4-Nitrophenyl phosphate) 6.3e-05 ± 2e-06 M, kcat 0.71 ± 0.06 s^-1
  - H2O + 4-Nitrophenyl phosphate => p-Nitrophenol + Phosphate; kcat 0.023 ± 0.001 s^-1, Km(4-Nitrophenyl phosphate) 0.000217 ± 5e-06 M
  - 4-Nitrophenyl phosphate + H2O => Phosphate + p-Nitrophenol; kcat 4.3 ± 0.4 s^-1, Km(4-Nitrophenyl phosphate) 2.19e-05 ± 8e-07 M
Escherichia coli: alkaline phosphatase (EC 3.1.3.1), phoA (P00634). Source: Characterization of heterodimeric alkaline phosphatases from Escherichia coli: an investigation of intragenic complementation (PMID 11099386).
  - H2O + 4-Nitrophenyl phosphate => Phosphate + p-Nitrophenol; kcat 5.3 ± 0.4 s^-1, Km(4-Nitrophenyl phosphate) 1.91e-05 ± 6e-07 M
  - H2O + 4-Nitrophenyl phosphate => p-Nitrophenol + Phosphate; kcat 5.7 ± 0.5 s^-1, Km(4-Nitrophenyl phosphate) 2.08e-05 ± 8e-07 M
  - H2O + 4-Nitrophenyl phosphate => p-Nitrophenol + Phosphate; Km(4-Nitrophenyl phosphate) 2.27e-05 ± 9e-07 M, kcat 3.4 ± 0.3 s^-1
  - 4-Nitrophenyl phosphate + H2O => p-Nitrophenol + Phosphate; kcat 2.3 ± 0.2 s^-1, Km(4-Nitrophenyl phosphate) 6.2e-05 ± 2e-06 M
  - 4-Nitrophenyl phosphate + H2O => p-Nitrophenol + Phosphate; Km(4-Nitrophenyl phosphate) 0.000204 ± 6e-06 M, kcat 0.061 ± 0.005 s^-1
  - 4-Nitrophenyl phosphate + H2O => p-Nitrophenol + Phosphate; Km(4-Nitrophenyl phosphate) 2.14e-05 ± 7e-07 M, kcat 4.4 ± 0.4 s^-1
  - 4-Nitrophenyl phosphate + H2O => p-Nitrophenol + Phosphate; kcat 5.7 ± 0.5 s^-1, Km(4-Nitrophenyl phosphate) 2.06e-05 ± 7e-07 M
  - 4-Nitrophenyl phosphate + H2O => Phosphate + p-Nitrophenol; pH 8, 25 °C; kcat 44.4 ± 0.6 s^-1, Km(4-Nitrophenyl phosphate) 9e-06 ± 3e-07 M
  - H2O + 4-Nitrophenyl phosphate => p-Nitrophenol + Phosphate; pH 8, 25 °C; kcat 43 ± 0.1 s^-1, Km(4-Nitrophenyl phosphate) 1.1e-05 ± 4e-07 M
  - H2O + 4-Nitrophenyl phosphate => Phosphate + p-Nitrophenol; pH 8, 25 °C; Km(4-Nitrophenyl phosphate) 2.1e-05 ± 6e-07 M, kcat 81 ± 1.2 s^-1
  - 4-Nitrophenyl phosphate + H2O => Phosphate + p-Nitrophenol; pH 8, 25 °C; kcat 80 ± 0.7 s^-1, Km(4-Nitrophenyl phosphate) 2.2e-05 ± 8e-07 M
  - H2O + 4-Nitrophenyl phosphate => p-Nitrophenol + Phosphate; pH 8, 25 °C; Km(4-Nitrophenyl phosphate) 1e-05 ± 5e-07 M, kcat 44 ± 0.1 s^-1
  - 4-Nitrophenyl phosphate + H2O => p-Nitrophenol + Phosphate; pH 8, 25 °C; kcat 44 ± 0.3 s^-1, Km(4-Nitrophenyl phosphate) 1e-05 ± 4e-07 M
  - 4-Nitrophenyl phosphate + H2O => p-Nitrophenol + Phosphate; pH 8, 25 °C; Km(4-Nitrophenyl phosphate) 1e-05 ± 2e-07 M, kcat 43 ± 0.5 s^-1
  - H2O + 4-Nitrophenyl phosphate => Phosphate + p-Nitrophenol; pH 8, 25 °C; kcat 80 ± 0.7 s^-1, Km(4-Nitrophenyl phosphate) 2.2e-05 ± 1e-06 M
  - H2O + 4-Nitrophenyl phosphate => p-Nitrophenol + Phosphate; pH 8, 25 °C; kcat 80 ± 0.9 s^-1, Km(4-Nitrophenyl phosphate) 2.2e-05 ± 6e-07 M
  - 4-Nitrophenyl phosphate + H2O => p-Nitrophenol + Phosphate; pH 8, 25 °C; Km(4-Nitrophenyl phosphate) 2.3e-05 ± 3e-07 M, kcat 79 ± 0.7 s^-1
Escherichia coli: phosphoprotein phosphatase (EC 3.1.3.16). Source: Identification and Biochemical Characterization of a Novel Protein Phosphatase 2C-Like Ser/Thr Phosphatase in Escherichia coli (PMID 29967116).
  - 4-Nitrophenyl phosphate + H2O => p-Nitrophenol + Phosphate; cofactor Mn2+; rate law Michaelis-Menten; recombinant; 37 °C; Vmax 3.722e-06 ± 1.316e-07 mol s^-1 g^-1, concentration(4-Nitrophenyl phosphate) 0.0001 to 0.0064 M, concentration(unknown compound) 3.5e-07 M, Km(4-Nitrophenyl phosphate) 0.000275 ± 4.009e-05 M, kcat/Km(4-Nitrophenyl phosphate) 759 M^-1 s^-1, concentration(Mn2+) 0.005 M, kcat 0.2089 s^-1
Escherichia coli: phosphoprotein phosphatase (EC 3.1.3.16), pphC (P76395). Source: Identification and Biochemical Characterization of a Novel Protein Phosphatase 2C-Like Ser/Thr Phosphatase in Escherichia coli (PMID 29967116).
  - 4-Nitrophenyl phosphate + H2O => Phosphate + p-Nitrophenol; cofactor Mn2+; rate law Michaelis-Menten; recombinant; 37 °C; kcat/Km(4-Nitrophenyl phosphate) 440 M^-1 s^-1, concentration(Mn2+) 0.005 M, Km(4-Nitrophenyl phosphate) 0.0002119 ± 3.647e-05 M, kcat 0.093 s^-1, concentration(unknown compound) 3.5e-07 M, concentration(4-Nitrophenyl phosphate) 0.0001 to 0.0064 M, Vmax 1.664e-06 ± 6.388e-08 mol s^-1 g^-1
Escherichia coli: acid phosphatase (EC 3.1.3.2).
  - 4-Nitrophenyl phosphate + H2O => p-Nitrophenol + Phosphate; rate law Michaelis-Menten; recombinant; pH 6, 37 °C; concentration(unknown compound) 1.42e-08 M, kcat 156 s^-1, kcat/Km(4-Nitrophenyl phosphate) 9.2e+05 M^-1 s^-1, Km(4-Nitrophenyl phosphate) 0.000169 M, concentration(4-Nitrophenyl phosphate) 0.001 M
Escherichia coli: acid phosphatase (EC 3.1.3.2), aphA (P0AE22). Source: Biochemical characterization of the class B acid phosphatase (AphA) of Escherichia coli MG1655 (PMID 16297670).
  - 4-Nitrophenyl phosphate + H2O => Phosphate + p-Nitrophenol; inhibited by Ethylenediaminetetraacetic acid; concentration(Enzyme) 1.68e-08 M, IC50(Ethylenediaminetetraacetic acid) 4e-07 M, concentration(4-Nitrophenyl phosphate) 0.002 M
  - 4-Nitrophenyl phosphate + H2O => p-Nitrophenol + Phosphate; inhibited by 1,10-Phenanthroline; concentration(4-Nitrophenyl phosphate) 0.002 M, concentration(Enzyme) 1.68e-08 M, IC50(1,10-Phenanthroline) 2e-06 M
  - H2O + 4-Nitrophenyl phosphate => Phosphate + p-Nitrophenol; inhibited by Dipicolinic acid; IC50(Dipicolinic acid) 2.5e-06 M, concentration(4-Nitrophenyl phosphate) 0.002 M, concentration(Enzyme) 1.68e-08 M
Escherichia coli: 5'-nucleotidase (EC 3.1.3.5).
  - H2O + 4-Nitrophenyl phosphate => p-Nitrophenol + Phosphate; rate law Michaelis-Menten; pH 7, 37 °C; concentration(Mn2+) 0.0005 M, Vmax 0.0001207 ± 5.667e-06 mol s^-1 g^-1, concentration(4-Nitrophenyl phosphate) 5e-06 to 0.002 M, kcat 3.55 ± 0.16 s^-1, Km(4-Nitrophenyl phosphate) 0.00249 ± 0.0004 M, kcat/Km(4-Nitrophenyl phosphate) 1400 M^-1 s^-1, concentration(unknown compound) 0.001 to 0.008 mg/ml
  - 4-Nitrophenyl phosphate + H2O => Phosphate + p-Nitrophenol; rate law Michaelis-Menten; pH 8, 37 °C; kcat/Km(4-Nitrophenyl phosphate) 270 M^-1 s^-1, kcat 0.56 ± 0.01 s^-1, Vmax 2.2e-05 ± 3.333e-07 mol s^-1 g^-1, concentration(Co2+) 0.0005 M, concentration(4-Nitrophenyl phosphate) 5e-06 to 0.002 M, Km(4-Nitrophenyl phosphate) 0.00209 ± 0.00013 M, concentration(unknown compound) 0.001 to 0.008 mg/ml
  - 4-Nitrophenyl phosphate + H2O => p-Nitrophenol + Phosphate; rate law Michaelis-Menten; pH 7.5, 37 °C; concentration(4-Nitrophenyl phosphate) 5e-06 to 0.002 M, concentration(Mg2+) 0.005 M, concentration(unknown compound) 0.001 to 0.008 mg/ml, Vmax 0.0001477 ± 4.167e-06 mol s^-1 g^-1, kcat/Km(4-Nitrophenyl phosphate) 230 M^-1 s^-1, kcat 4.1 ± 0.12 s^-1, Km(4-Nitrophenyl phosphate) 0.0178 ± 0.00136 M
Escherichia coli: 5'-nucleotidase (EC 3.1.3.5), ushA (P07024). Source: A large hinge bending domain rotation is necessary for the catalytic function of Escherichia coli 5`-nucleotidase (PMID 15709736).
  - H2O + 4-Nitrophenyl phosphate => Phosphate + p-Nitrophenol; activated by CoCl2; rate law Michaelis-Menten; pH 7.5, 25 °C; kcat 60 ± 11 s^-1, concentration(4-Nitrophenyl phosphate) 0 to 0.008 M, kcat/Km(4-Nitrophenyl phosphate) 1.27e+04 M^-1 s^-1, Km(4-Nitrophenyl phosphate) 0.004741 ± 0.001738 M, concentration(CoCl2) 0.005 M
  - H2O + 4-Nitrophenyl phosphate => p-Nitrophenol + Phosphate; activated by CoCl2; Km(4-Nitrophenyl phosphate) 0.005355 ± 0.00119 M, concentration(CoCl2) 0.005 M, concentration(4-Nitrophenyl phosphate) 0 to 0.008 M, kcat 350 ± 40 s^-1, kcat/Km(4-Nitrophenyl phosphate) 6.54e+04 M^-1 s^-1
Escherichia coli: 5'-deoxynucleotidase (EC 3.1.3.89), yfbR (P76491). Source: Structural and biochemical characterization of the yeast HD domain containing protein YGK1 reveals a metal-dependent nucleoside 5'-monophosphatase (PMID 29752939).
  - 4-Nitrophenyl phosphate + H2O => p-Nitrophenol + Phosphate; cofactor Co2+; 30 °C; concentration(unknown compound) 1e-07 M, concentration(4-Nitrophenyl phosphate) 1e-05 to 0.005 M, concentration(Co2+) 0.0001 M, Km(4-Nitrophenyl phosphate) 0.00209 ± 0.00013 M
Glycine max: acid phosphatase (EC 3.1.3.2), PAP (Q09131). Source: Binuclear metal centers in plant purple acid phosphatases: Fe-Mn in sweet potato and Fe-Zn in soybean (PMID 10510276).
  - H2O + 4-Nitrophenyl phosphate => p-Nitrophenol + Phosphate; tissue seed; cofactor Zn2+, Fe3+; 25 °C; kcat 230 ± 10 s^-1, Km(4-Nitrophenyl phosphate) 8e-06 ± 1e-06 M, kcat/Km(4-Nitrophenyl phosphate) 2.9e+07 M^-1 s^-1
Homo sapiens: Phosphoric monoester hydrolases (EC 3.1.3), PTPN7 (P35236). Source: Enzymatic activity and substrate specificity of mitogen-activated protein kinase p38alpha in different phosphorylation states (PMID 18669639).
  - H2O + 4-Nitrophenyl phosphate => Phosphate + p-Nitrophenol; recombinant; pH 7, 25 °C; concentration(unknown compound) 5e-08 M, kcat/Km(4-Nitrophenyl phosphate) 406 ± 17 M^-1 s^-1, kcat 3.52 ± 0.12 s^-1, Km(4-Nitrophenyl phosphate) 0.008675 ± 7.4e-05 M
Homo sapiens: Phosphoric monoester hydrolases (EC 3.1.3), PPM1A (P35813). Source: Enzymatic activity and substrate specificity of mitogen-activated protein kinase p38alpha in different phosphorylation states (PMID 18669639).
  - H2O + 4-Nitrophenyl phosphate => Phosphate + p-Nitrophenol; recombinant; pH 7, 25 °C; Km(4-Nitrophenyl phosphate) 0.000585 ± 7.5e-05 M, kcat 0.75 ± 0.02 s^-1, kcat/Km(4-Nitrophenyl phosphate) 1280 ± 200 M^-1 s^-1

Reaction: H2O + 4-Nitrophenyl phosphate <-> Phosphate + p-Nitrophenol (SABIO-RK)